Text mining of the figure suggests these Homo sapiens genes: AKT1, PIK3R6, PIK3R5, WNT5B, AKT3, WNT10A, WNT5A, AKT2, CTNNB1, WNT3A, TLR1, TLR2, PIK3CB, WNT2B, WNT9A, WNT9B, PIK3R3, WNT2, WNT3, WNT1, TLR6, PIK3R4, WNT7B, WNT8A, WNT8B, WNT10B, WNT11, PIK3CD, PIK3CG, TLR10, WNT16, WNT4, TLR9, TLR5, TLR7, TLR8, TLR4, WNT7A, PIK3CA, TLR3, WNT6

Caption: The PI3K/Akt signaling pathway enhances β-catenin activation. In colon epithelial cells infected with Citrobacter rodentium, Akt phosphorylates β-catenin at Ser552. The activation of β-catenin increases c-myc and reduces TNFα and IFNγ expression. An opposite effect is observed in cells incubated with the PI3K inhibitor LY294002.
Paper: The Wnt/β-Catenin Signaling Pathway Controls the Inflammatory Response in Infections Caused by Pathogenic Bacteria. Octavio Silva-García, et al. Mediators Inflamm. 2014;2014:310183. PMC4127235, Figure 3
Pathway figure: PI3K/Akt signaling pathway enhances Beta-catenin activation
